# AT1G24360, 3-oxoacyl-[acyl-carrier-protein] reductase (Arabidopsis thaliana)

Lipid-related gene in the LIPID MAPS Proteome Database (LMP009717). Gene ID 839053. UniProt P33207.

Synonyms: F21J9.2
EC Number: 1.1.1.100
Catalytic Activity: (3R)-3-hydroxyacyl-[acyl-carrier-protein] + NADP(+) = 3-oxoacyl-[acyl-carrier-protein] + NADPH.
Pathway: Lipid metabolism; fatty acid biosynthesis.
Similarity: Belongs to the short-chain dehydrogenases/reductases (SDR) family. {ECO:0000305}.
Subcellular Location: Plastid, chloroplast. Plastid. Note=And non- photosynthetic plastids.
Subunit: Homotetramer. {ECO:0000305}.
KEGG pathways: Biosynthesis of unsaturated fatty acids; Biotin metabolism; Fatty acid biosynthesis
GO function: 3-oxoacyl-[acyl-carrier-protein] reductase (NADPH) activity (ISS); NAD binding (IEA); copper ion binding (IDA)
GO process: fatty acid biosynthetic process (IEA)
GO component: chloroplast (IDA); chloroplast envelope (IDA); chloroplast stroma (IDA); plastid (IDA)
Domains: 3-oxoacyl-(acyl-carrier-protein) reductase; Glucose/ribitol dehydrogenase; NAD(P)-binding domain; Short-chain dehydrogenase/reductase SDR; Short-chain dehydrogenase/reductase, conserved site